OptFlux repository model iCyj826: Streptomycin biosynthesis
Organism: an organism that the file does not name
6 reactions and 7 genes.
The model file names no subsystems; reactions are grouped by the subsystem or pathway that their identifiers have in BiGG, VMH, KEGG or MetaCyc, so a group may be only a fragment of its pathway.

1. dTTP:alpha-D-glucose-1-phosphate thymidylyltransferase, EC 2.7.7.24
   H+ + Glucose-1-phosphate + TTP => PPi + dTDPglucose  (cytosol)
   Genes: Cyan7822_4161

2. dTDPglucose 4,6-hydro-lyase, EC 4.2.1.46
   dTDPglucose => H2O + dTDP-4-oxo-6-deoxy-D-glucose  (cytosol)
   Genes: (Cyan7822_5294) or (Cyan7822_4162)

3. dTDP-4-dehydro-6-deoxy-D-glucose 3,5-epimerase, EC 5.1.3.13
   dTDP-4-oxo-6-deoxy-D-glucose <=> dTDP-4-oxo-L-rhamnose  (cytosol)
   Genes: Cyan7822_4159

4. dTDP-6-deoxy-L-mannose:NADP+ 4-oxidoreductase, EC 1.1.1.133
   NADP + dTDP-rhamnose <=> H+ + NADPH + dTDP-4-oxo-L-rhamnose  (cytosol)
   Genes: Cyan7822_4160

5. Hexokinase, EC 2.7.1.2
   ATP + D-Glucose => ADP + D-glucose-6-phosphate  (cytosol)
   Genes: Cyan7822_1498

6. 1D-myo-Inositol 3-phosphate phosphahydrolase, EC 3.1.3.25
   H2O + Inositol 3-phosphate => H+ + Phosphate + L-Inositol  (cytosol)
   Genes: Cyan7822_1058